Possible Homo sapiens genes, matched automatically to the figure's text: BIRC5, PIK3R6, AKT2, PIK3R3, FOXO1, AKT1, AKT3, PIK3CG, VEGFC, VEGFD, PIK3CD, PIK3CA, PIK3CB, PIK3R5, PIK3R4, VEGFA, VEGFB, PGF

Caption: Model of anti-apoptotic effects of HIF-1α-modified MSCs. HIF1α-AA-modified BMSCs act on PC12 cells, at least in part, through secretion of VEGF, further activating its downstream signaling pathways—PI3K/p-Akt. Then, p-Akt phophorylates FoxO1 and causes p-FoxO1 translocated out from nucleus to cytoplasm, leading to the loss of FoxO1 repression on Survivin promoter, thereby promoting cell survival.
Paper: Hypoxia-Inducible Factor 1-α-AA-Modified Bone Marrow Stem Cells Protect PC12 Cells from Hypoxia-Induced Apoptosis, Partially Through VEGF/PI3K/Akt/FoxO1 Pathway. Qian Zhong, et al. Stem Cells Dev. 2012 Sep 20;21(14):2703-2717. PMC3438847, FIG. 7
Pathway figure: Anti-apoptotic effects of HIF-1Alpha-modified MSCs
